alpha-tomatine degradation (MetaCyc pathway; reactions matched in BKMS-react)

- beta-glucosidase (EC 3.2.1.21) [Homo sapiens GBA3; Escherichia coli K-12 bglX; Arabidopsis thaliana BGLU1, BGLU2, BGLU3, BGLU4, BGLU5, BGLU6, BGLU7, BGLU8, BGLU9, BGLU10, BGLU11, BGLU12]: alpha-tomatine + H2O = beta2-tomatine + D-glucopyranose
   note: natural substrates
   ids: MetaCyc RXN18C3-14
-  (EC 3.2.1): alpha-tomatine + H2O = tomatidine + lycotetraose
   note: natural substrates
   ids: MetaCyc RXN18C3-15
-  (EC 3.2.1): alpha-tomatine + H2O = beta1-tomatine + D-xylopyranose
   note: natural substrates
   ids: MetaCyc RXN18C3-16
-  (EC 3.2.1): beta1-tomatine + H2O = gamma-tomatine + D-glucopyranose
   note: natural substrates
   ids: MetaCyc RXN18C3-17
-  (EC 3.2.1): gamma-tomatine + H2O = tomatidine galactoside + D-glucopyranose
   note: natural substrates
   ids: MetaCyc RXN18C3-18
-  (EC 3.2.1): tomatidine galactoside + H2O = tomatidine + D-galactopyranose
   note: natural substrates
   ids: MetaCyc RXN18C3-19
Gene names in square brackets are Swiss-Prot proteins with that EC number.